References for The Oms28 Porin (Oms28P) Family (TC 1.B.52)
==========================================================

Cluss, R.G., D.A. Silverman, and T.R. Stafford. (2004). Extracellular secretion of the Borrelia burgdorferi Oms28 porin and Bgp, a glycosaminoglycan binding protein. Infect. Immun. 72: 6279-6286.
Mulay, V., M.J. Caimano, D. Liveris, D.C. Desrosiers, J.D. Radolf, and I. Schwartz. (2007). Borrelia burgdorferi BBA74, a periplasmic protein associated with the outer membrane, lacks porin-like properties. J. Bacteriol. 189: 2063-2068.
Mulay, V.B., M.J. Caimano, R. Iyer, S. Dunham-Ems, D. Liveris, M.M. Petzke, I. Schwartz, and J.D. Radolf. (2009). Borrelia burgdorferi bba74 is expressed exclusively during tick feeding and is regulated by both arthropod- and mammalian host-specific signals. J. Bacteriol. 191: 2783-2794.
Skare, J.T., C.I. Champion, T.A. Mirzabekov, E.S. Shang, D.R. Blanco, H. Erdjument-Bromage, P. Tempst, B.L. Kagan, J.N. Miller, and M.A. Lovett. (1996). Porin activity of the native and recombinant outer membrane protein Oms28 of Borrelia burgdorferi. J. Bacteriol. 178: 4909-4918.